EC 4.2.1.46: dTDP-glucose 4,6-dehydratase

Reaction catalysed:
- dTDP-alpha-D-glucose = dTDP-4-dehydro-6-deoxy-alpha-D-glucose + H2O
Class: Lyases (EC 4.-.-.-) > Carbon-oxygen lyases (EC 4.2.-.-) > Hydro-lyases (EC 4.2.1.-)
Rhea reactions: dTDP-alpha-D-glucose = dTDP-4-dehydro-6-deoxy-alpha-D-glucose + H2O (RHEA:17221)
Cofactors recorded on its proteins: NAD(+) (25)
Pathways recorded on its proteins:
- Carbohydrate biosynthesis; dTDP-L-rhamnose biosynthesis (15)
- Bacterial outer membrane biogenesis; LPS O-antigen biosynthesis (11)
- Antibiotic biosynthesis (2)
- Antibiotic biosynthesis; novobiocin biosynthesis (1)
- Nucleotide-sugar biosynthesis; dTDP-4-acetamido-4,6-dideoxygalactose biosynthesis (1)
- Bacterial outer membrane biogenesis; enterobacterial common antigen biosynthesis (1)
- Spore coat biogenesis; spore coat polysaccharide biosynthesis (1)
- Antibiotic biosynthesis; streptomycin biosynthesis (1)

Swiss-Prot proteins (25 in 23 organisms):
- Acanthamoeba polyphaga mimivirus (APMV): MIMI_R141 (Q5UR12)
- Actinoplanes sp. (strain ATCC 31044 / CBS 674.73 / SE50/110): acbB (Q9ZAE8)
- Bacillus subtilis (strain 168): rfbB (P39630)
- Dictyostelium discoideum (Social amoeba): tgds (Q54WS6)
- Escherichia coli: rfbB (P55293), rmlB (Q6E7F4)
- Escherichia coli (strain K12): rfbB (P37759), rffG (P27830)
- Haemophilus influenzae (strain ATCC 51907 / DSM 11121 / KW20 / Rd): rffG (P44914)
- Mycobacterium tuberculosis (strain ATCC 25618 / H37Rv): rmlB (P9WN65)
- Mycobacterium tuberculosis (strain CDC 1551 / Oshkosh): rmlB (P9WN64)
- Mycolicibacterium smegmatis (strain ATCC 700084 / mc(2)155) (Mycobacterium smegmatis): rmlB (A0QSK6)
- Neisseria gonorrhoeae: rfbB (P37761)
- Neisseria meningitidis serogroup A / serotype 4A (strain DSM 15465 / Z2491): rfbB1 (Q9S642)
- Neisseria meningitidis serogroup B (strain ATCC BAA-335 / MC58): rfbB1 (P55294)
- Salmonella typhimurium (strain LT2 / SGSC1412 / ATCC 700720): rfbB (P26391)
- Shigella flexneri: rfbB (P37777)
- Sinorhizobium fredii (strain NBRC 101917 / NGR234): NGR_a03580 (P55462)
- Streptococcus mutans serotype c (strain ATCC 700610 / UA159): rmlB (P95780)
- Streptomyces antibioticus: oleE (Q9RR28)
- Streptomyces griseus: strE (P29782)
- Streptomyces niveus (Streptomyces spheroides): novT (Q9L9E8)
- Streptomyces ravidus: ravE (D1H0J1)
- Xanthomonas campestris pv. campestris (strain ATCC 33913 / DSM 3586 / NCPPB 528 / LMG 568 / P 25): rfbB (P0C7J0)
- Xanthomonas campestris pv. campestris (strain B100): rfbB (B0RVL0)
